Organism: Polynucleobacter asymbioticus (strain DSM 18221 / CIP 109841 / QLW-P1DMWA-1) (Polynucleobacter necessarius subsp. asymbioticus)

Sub-pathway: AMP from ADP
Step 1 of 1: Adenylate kinase, gene adk (Pnuc_0281), UniProt A4SVI8, EC 2.7.4.3
  AMP + ATP = 2 ADP [RHEA:12973]
  Location: Cytoplasm
  Evidence for the pathway: by sequence model

Sub-pathway: AMP from adenine
Step 1 of 1: Adenine phosphoribosyltransferase, gene apt (Pnuc_0881), UniProt A4SX83, EC 2.4.2.7
  AMP + diphosphate = 5-phospho-alpha-D-ribose 1-diphosphate + adenine [RHEA:16609]
  Location: Cytoplasm
  Evidence for the pathway: by sequence model

Pathway: AMP biosynthesis via salvage pathway (purine metabolism) in Polynucleobacter asymbioticus (strain DSM 18221 / CIP 109841 / QLW-P1DMWA-1) (Polynucleobacter necessarius subsp. asymbioticus).
